Organism: Agathobacter rectalis (strain ATCC 33656 / DSM 3377 / JCM 17463 / KCTC 5835 / VPI 0990) (Eubacterium rectale)

Sub-pathway: L-isoleucine from 2-oxobutanoate
Step 3 of 4: Dihydroxy-acid dehydratase, gene ilvD (EUBREC_1877), UniProt C4ZAW6, EC 4.2.1.9
  (2R)-2,3-dihydroxy-3-methylbutanoate => 3-methyl-2-oxobutanoate + H2O [RHEA:24809]
  (2R,3R)-2,3-dihydroxy-3-methylpentanoate => (S)-3-methyl-2-oxopentanoate + H2O [RHEA:27694]
  Cofactors: [2Fe-2S] cluster, Mg(2+)
  Evidence for the pathway: by sequence model

Pathway: L-isoleucine biosynthesis (amino-acid biosynthesis) in Agathobacter rectalis (strain ATCC 33656 / DSM 3377 / JCM 17463 / KCTC 5835 / VPI 0990) (Eubacterium rectale).
